MNXR186827: reaction in the MetaNetX namespace

Reaction: CPD-18240 (MNXM1091467) + 6 CO2 (MNXM13) + 7 CoA (MNXM727276) = acetyl-CoA (MNXM1104266) + 6 malonyl-CoA (MNXM1106093) + ACP (MNXM740696)
Not balanced or not checked.

The same reaction in each source database:
- ModelSEED rxn46356: Acetyl-CoA + 6 H+ + 6 Malonyl-CoA + ACP = 7 CoA + 6 CO2 + CPD-18240
